cdipt, CDP-diacylglycerol--inositol 3-phosphatidyltransferase (phosphatidylinositol synthase) (Danio rerio)

Lipid-related gene in the LIPID MAPS Proteome Database (LMP011734). Gene ID 404620. UniProt Q6NYP5.

Synonyms: zgc:77540
Similarity: Belongs to the CDP-alcohol phosphatidyltransferase class-I family.
GO function: phosphotransferase activity, for other substituted phosphate groups (IEA)
GO process: brain development (IMP); camera-type eye photoreceptor cell differentiation (IMP); cellular lipid metabolic process (IMP); endoplasmic reticulum tubular network maintenance (IMP); intestinal epithelial structure maintenance (IMP); lens development in camera-type eye (IMP); liver morphogenesis (IMP); phosphatidylinositol biosynthetic process (IMP); response to endoplasmic reticulum stress (IMP); retina layer formation (IMP)
GO component: membrane (IEA)
Domains: CDP-alcohol phosphatidyltransferase; CDP-diacylglycerol-inositol 3-phosphatidyltransferase, eukaryote